Reaction: 13-Hydroxylupanine + 2-Methylbut-2-enoyl-CoA <-> Coenzyme A + 13-(2-Methylcrotonoyl)oxylupanine (SABIO-RK)